PathWhiz transport with no transporter recorded (Mus musculus)

PS(14:1(9Z)/18:3(6Z,9Z,12Z)): Endoplasmic Reticulum Membrane => Mitochondrial Inner Membrane
PE(14:1(9Z)/18:3(6Z,9Z,12Z)): Endoplasmic Reticulum Membrane <=> Mitochondrial Inner Membrane
PS(14:1(9Z)/18:3(9Z,12Z,15Z)): Endoplasmic Reticulum Membrane => Mitochondrial Inner Membrane
PE(14:1(9Z)/18:3(9Z,12Z,15Z)): Endoplasmic Reticulum Membrane <=> Mitochondrial Inner Membrane
PS(14:1(9Z)/18:4(6Z,9Z,12Z,15Z)): Endoplasmic Reticulum Membrane => Mitochondrial Inner Membrane
PE(14:1(9Z)/18:4(6Z,9Z,12Z,15Z)): Endoplasmic Reticulum Membrane <=> Mitochondrial Inner Membrane
PS(14:1(9Z)/20:0): Endoplasmic Reticulum Membrane => Mitochondrial Inner Membrane
PE(14:1(9Z)/20:0): Endoplasmic Reticulum Membrane <=> Mitochondrial Inner Membrane
PS(14:1(9Z)/20:1(11Z)): Endoplasmic Reticulum Membrane => Mitochondrial Inner Membrane
PE(14:1(9Z)/20:1(11Z)): Endoplasmic Reticulum Membrane <=> Mitochondrial Inner Membrane
PS(14:1(9Z)/20:2(11Z,14Z)): Endoplasmic Reticulum Membrane => Mitochondrial Inner Membrane
PE(14:1(9Z)/20:2(11Z,14Z)): Endoplasmic Reticulum Membrane <=> Mitochondrial Inner Membrane
PS(14:1(9Z)/20:3(5Z,8Z,11Z)): Endoplasmic Reticulum Membrane => Mitochondrial Inner Membrane
PE(14:1(9Z)/20:3(5Z,8Z,11Z)): Endoplasmic Reticulum Membrane <=> Mitochondrial Inner Membrane
PS(14:1(9Z)/20:3(8Z,11Z,14Z)): Endoplasmic Reticulum Membrane => Mitochondrial Inner Membrane
PE(14:1(9Z)/20:3(8Z,11Z,14Z)): Endoplasmic Reticulum Membrane <=> Mitochondrial Inner Membrane
PS(14:1(9Z)/20:4(5Z,8Z,11Z,14Z)): Endoplasmic Reticulum Membrane => Mitochondrial Inner Membrane
PE(14:1(9Z)/20:4(5Z,8Z,11Z,14Z)): Endoplasmic Reticulum Membrane <=> Mitochondrial Inner Membrane
PS(14:1(9Z)/20:4(8Z,11Z,14Z,17Z)): Endoplasmic Reticulum Membrane => Mitochondrial Inner Membrane
PE(14:1(9Z)/20:4(8Z,11Z,14Z,17Z)): Endoplasmic Reticulum Membrane <=> Mitochondrial Inner Membrane
PS(14:1(9Z)/20:5(5Z,8Z,11Z,14Z,17Z)): Endoplasmic Reticulum Membrane => Mitochondrial Inner Membrane
PE(14:1(9Z)/20:5(5Z,8Z,11Z,14Z,17Z)): Endoplasmic Reticulum Membrane <=> Mitochondrial Inner Membrane
PS(14:1(9Z)/22:0): Endoplasmic Reticulum Membrane => Mitochondrial Inner Membrane
PE(14:1(9Z)/22:0): Endoplasmic Reticulum Membrane <=> Mitochondrial Inner Membrane
PS(14:1(9Z)/22:1(13Z)): Endoplasmic Reticulum Membrane => Mitochondrial Inner Membrane
PE(14:1(9Z)/22:1(13Z)): Endoplasmic Reticulum Membrane <=> Mitochondrial Inner Membrane
PS(14:1(9Z)/22:2(13Z,16Z)): Endoplasmic Reticulum Membrane => Mitochondrial Inner Membrane
PE(14:1(9Z)/22:2(13Z,16Z)): Endoplasmic Reticulum Membrane <=> Mitochondrial Inner Membrane
PS(14:1(9Z)/22:4(7Z,10Z,13Z,16Z)): Endoplasmic Reticulum Membrane => Mitochondrial Inner Membrane
PE(14:1(9Z)/22:4(7Z,10Z,13Z,16Z)): Endoplasmic Reticulum Membrane <=> Mitochondrial Inner Membrane
PS(14:1(9Z)/22:5(4Z,7Z,10Z,13Z,16Z)): Endoplasmic Reticulum Membrane => Mitochondrial Inner Membrane
PE(14:1(9Z)/22:5(4Z,7Z,10Z,13Z,16Z)): Endoplasmic Reticulum Membrane <=> Mitochondrial Inner Membrane
PS(14:1(9Z)/22:5(7Z,10Z,13Z,16Z,19Z)): Endoplasmic Reticulum Membrane => Mitochondrial Inner Membrane
PE(14:1(9Z)/22:5(7Z,10Z,13Z,16Z,19Z)): Endoplasmic Reticulum Membrane <=> Mitochondrial Inner Membrane
PS(14:1(9Z)/22:6(4Z,7Z,10Z,13Z,16Z,19Z)): Endoplasmic Reticulum Membrane => Mitochondrial Inner Membrane
PE(14:1(9Z)/22:6(4Z,7Z,10Z,13Z,16Z,19Z)): Endoplasmic Reticulum Membrane <=> Mitochondrial Inner Membrane
PS(14:1(9Z)/24:0): Endoplasmic Reticulum Membrane => Mitochondrial Inner Membrane
PE(14:1(9Z)/24:0): Endoplasmic Reticulum Membrane <=> Mitochondrial Inner Membrane
PS(14:1(9Z)/24:1(15Z)): Endoplasmic Reticulum Membrane => Mitochondrial Inner Membrane
PE(14:1(9Z)/24:1(15Z)): Endoplasmic Reticulum Membrane <=> Mitochondrial Inner Membrane
PS(15:0/15:0): Endoplasmic Reticulum Membrane => Mitochondrial Inner Membrane
PE(15:0/15:0): Endoplasmic Reticulum Membrane <=> Mitochondrial Inner Membrane
PS(15:0/16:0): Endoplasmic Reticulum Membrane => Mitochondrial Inner Membrane
PE(15:0/16:0): Endoplasmic Reticulum Membrane <=> Mitochondrial Inner Membrane
PS(15:0/16:1(9Z)): Endoplasmic Reticulum Membrane => Mitochondrial Inner Membrane
PE(15:0/16:1(9Z)): Endoplasmic Reticulum Membrane <=> Mitochondrial Inner Membrane
PS(15:0/18:0): Endoplasmic Reticulum Membrane => Mitochondrial Inner Membrane
PE(15:0/18:0): Endoplasmic Reticulum Membrane <=> Mitochondrial Inner Membrane
PS(15:0/18:1(11Z)): Endoplasmic Reticulum Membrane => Mitochondrial Inner Membrane
PE(15:0/18:1(11Z)): Endoplasmic Reticulum Membrane <=> Mitochondrial Inner Membrane
PS(15:0/18:1(9Z)): Endoplasmic Reticulum Membrane => Mitochondrial Inner Membrane
PE(15:0/18:1(9Z)): Endoplasmic Reticulum Membrane <=> Mitochondrial Inner Membrane
PS(15:0/18:2(9Z,12Z)): Endoplasmic Reticulum Membrane => Mitochondrial Inner Membrane
PE(15:0/18:2(9Z,12Z)): Endoplasmic Reticulum Membrane <=> Mitochondrial Inner Membrane
PS(15:0/18:3(6Z,9Z,12Z)): Endoplasmic Reticulum Membrane => Mitochondrial Inner Membrane
PE(15:0/18:3(6Z,9Z,12Z)): Endoplasmic Reticulum Membrane <=> Mitochondrial Inner Membrane
PS(15:0/18:3(9Z,12Z,15Z)): Endoplasmic Reticulum Membrane => Mitochondrial Inner Membrane
PE(15:0/18:3(9Z,12Z,15Z)): Endoplasmic Reticulum Membrane <=> Mitochondrial Inner Membrane
PS(15:0/18:4(6Z,9Z,12Z,15Z)): Endoplasmic Reticulum Membrane => Mitochondrial Inner Membrane
PE(15:0/18:4(6Z,9Z,12Z,15Z)): Endoplasmic Reticulum Membrane <=> Mitochondrial Inner Membrane
PS(15:0/20:0): Endoplasmic Reticulum Membrane => Mitochondrial Inner Membrane
PE(15:0/20:0): Endoplasmic Reticulum Membrane <=> Mitochondrial Inner Membrane
PS(15:0/20:1(11Z)): Endoplasmic Reticulum Membrane => Mitochondrial Inner Membrane
PE(15:0/20:1(11Z)): Endoplasmic Reticulum Membrane <=> Mitochondrial Inner Membrane
PS(15:0/20:2(11Z,14Z)): Endoplasmic Reticulum Membrane => Mitochondrial Inner Membrane
PE(15:0/20:2(11Z,14Z)): Endoplasmic Reticulum Membrane <=> Mitochondrial Inner Membrane
PS(15:0/20:3(5Z,8Z,11Z)): Endoplasmic Reticulum Membrane => Mitochondrial Inner Membrane
PE(15:0/20:3(5Z,8Z,11Z)): Endoplasmic Reticulum Membrane <=> Mitochondrial Inner Membrane
PS(15:0/20:3(8Z,11Z,14Z)): Endoplasmic Reticulum Membrane => Mitochondrial Inner Membrane
PE(15:0/20:3(8Z,11Z,14Z)): Endoplasmic Reticulum Membrane <=> Mitochondrial Inner Membrane
PS(15:0/20:4(5Z,8Z,11Z,14Z)): Endoplasmic Reticulum Membrane => Mitochondrial Inner Membrane
PE(15:0/20:4(5Z,8Z,11Z,14Z)): Endoplasmic Reticulum Membrane <=> Mitochondrial Inner Membrane
PS(15:0/20:4(8Z,11Z,14Z,17Z)): Endoplasmic Reticulum Membrane => Mitochondrial Inner Membrane
PE(15:0/20:4(8Z,11Z,14Z,17Z)): Endoplasmic Reticulum Membrane <=> Mitochondrial Inner Membrane
PS(15:0/20:5(5Z,8Z,11Z,14Z,17Z)): Endoplasmic Reticulum Membrane => Mitochondrial Inner Membrane; LysoPA(16:0/0:0): Mitochondrial Outer Membrane => Endoplasmic Reticulum Membrane
PE(15:0/20:5(5Z,8Z,11Z,14Z,17Z)): Endoplasmic Reticulum Membrane <=> Mitochondrial Inner Membrane
PS(15:0/22:0): Endoplasmic Reticulum Membrane => Mitochondrial Inner Membrane
PE(15:0/22:0): Endoplasmic Reticulum Membrane <=> Mitochondrial Inner Membrane
PS(15:0/22:1(13Z)): Endoplasmic Reticulum Membrane => Mitochondrial Inner Membrane
PE(15:0/22:1(13Z)): Endoplasmic Reticulum Membrane <=> Mitochondrial Inner Membrane
PS(15:0/22:2(13Z,16Z)): Endoplasmic Reticulum Membrane => Mitochondrial Inner Membrane
PE(15:0/22:2(13Z,16Z)): Endoplasmic Reticulum Membrane <=> Mitochondrial Inner Membrane
PS(15:0/22:4(7Z,10Z,13Z,16Z)): Endoplasmic Reticulum Membrane => Mitochondrial Inner Membrane
PE(15:0/22:4(7Z,10Z,13Z,16Z)): Endoplasmic Reticulum Membrane <=> Mitochondrial Inner Membrane
PS(15:0/22:5(4Z,7Z,10Z,13Z,16Z)): Endoplasmic Reticulum Membrane => Mitochondrial Inner Membrane
PE(15:0/22:5(4Z,7Z,10Z,13Z,16Z)): Endoplasmic Reticulum Membrane <=> Mitochondrial Inner Membrane
PS(15:0/22:5(7Z,10Z,13Z,16Z,19Z)): Endoplasmic Reticulum Membrane => Mitochondrial Inner Membrane
PE(15:0/22:5(7Z,10Z,13Z,16Z,19Z)): Endoplasmic Reticulum Membrane <=> Mitochondrial Inner Membrane
PS(15:0/22:6(4Z,7Z,10Z,13Z,16Z,19Z)): Endoplasmic Reticulum Membrane => Mitochondrial Inner Membrane
PE(15:0/22:6(4Z,7Z,10Z,13Z,16Z,19Z)): Endoplasmic Reticulum Membrane <=> Mitochondrial Inner Membrane
PS(15:0/24:0): Endoplasmic Reticulum Membrane => Mitochondrial Inner Membrane
PE(15:0/24:0): Endoplasmic Reticulum Membrane <=> Mitochondrial Inner Membrane
PS(15:0/24:1(15Z)): Endoplasmic Reticulum Membrane => Mitochondrial Inner Membrane
PE(15:0/24:1(15Z)): Endoplasmic Reticulum Membrane <=> Mitochondrial Inner Membrane
PS(16:0/16:1(9Z)): Endoplasmic Reticulum Membrane => Mitochondrial Inner Membrane
PE(16:0/16:1(9Z)): Endoplasmic Reticulum Membrane <=> Mitochondrial Inner Membrane
PS(16:0/18:0): Endoplasmic Reticulum Membrane => Mitochondrial Inner Membrane
PE(16:0/18:0): Endoplasmic Reticulum Membrane <=> Mitochondrial Inner Membrane